Type: synthetic organic, approved drug

Targets:
1. 5-HT3A [HTR3A] (antagonist, selective; pKi 7.8-8.3; human; PMID 7565620, 11489465, 8818349)
2. 5-HT3AB [HTR3A|HTR3B] (antagonist; pKi 7.8; human; PMID 11489465)

Ligand: ondansetron